Rv3541c-Rv3542c (3-oxo-4,17-pregnadiene-20-carboxyl-CoA hydratase beta subunit, I6XHI0, I6YGF8), Mycobacterium tuberculosis H37Rv

Lipid metabolism enzyme curated in SwissLipids (SLC:000000039). Curated reactions: 3.

1. 3-oxo-23,24-bisnor-chol-4,17-dien-22-oyl-CoA + H2O => 17-hydroxy-3-oxo-23,24-bisnor-chol-4-en-22-oyl-CoA (RHEA:46337)
2. 1 H2O + 1 (2E)-octenoyl-CoA => 1 3-hydroxyoctanoyl-CoA (RHEA:46349)
3. 1 H2O + 1 (2E)-decenoyl-CoA => 1 3-hydroxydecanoyl-CoA (RHEA:46353)